Novclobiocin 104 (cpd09216) in ModelSEED biochemistry

formula C29H31ClNO10, charge -1, mass 588.0; SMILES CO[C@@H]1[C@@H](O)[C@@H](O)[C@H](Oc2ccc3c(=O)c(NC(=O)c4ccc(O)c(CC=C(C)C)c4)c([O-])oc3c2Cl)OC1(C)C; InChIKey GMJJOXDTTGASOM-ZJTSJXPUSA-M

KEGG C12473

Formed in:
- S-Adenosyl-L-methionine + Novclobiocin 105 <=> S-Adenosyl-homocysteine + H+ + Novclobiocin 104 (rxn04590)
Consumed in:
- Novclobiocin 104 + 5-Methyl-pyrrole-2-carboxyl-[pcp] <=> Clorobiocin (rxn07167)
- Novclobiocin 104 + Pyrrole-2-carboxyl-[pcp] <=> Clorobiocin (rxn39768)